Nav2 (MGI:MGI:2183691)
Organism: Mus musculus
Type: Gene Ontology causal activity model

Annotated activities:
- Nav2 has heparin binding [PMID 18757743]
- Nav2 acts causally upstream of or within vagus nerve development (results in development of vagal nerve trunk) [PMID 20184720]
- Nav2 acts causally upstream of or within glossopharyngeal nerve development (results in development of glossopharyngeal nerve) [PMID 20184720]
- Nav2 acts causally upstream of or within regulation of systemic arterial blood pressure by baroreceptor feedback [PMID 20184720]
- Nav2 acts causally upstream of or within sensory perception of smell [PMID 15158073]
- Nav2 acts causally upstream of or within locomotory behavior [PMID 15158073]
- Nav2 acts causally upstream of or within sensory perception of sound [PMID 15158073]
- Nav2 acts causally upstream of or within optic nerve development (results in development of optic nerve) [PMID 15158073]
Other statements:
- Nav2 (located in extracellular matrix) [PMID 18757743]
- Nav2 (located in interstitial matrix (part of ligament)) [PMID 18757743]
- Nav2 (located in interstitial matrix (part of tendon)) [PMID 18757743]